A drug

## Efficacy
* Pharmaceutic aid (ointment base, absorbent)

Name of this drug: Lanolin (USP)
KEGG drug D04662
Also called: Purified lanolin (JP18); Lanolin (TN)

## Classification
* Therapeutic category of drugs in Japan > 7  Agents not mainly for therapeutic purpose > 71  Dispensing medicines > 712  Ointment bases > 7122  Emulsion bases
* Drugs listed in the Japanese Pharmacopoeia > Crude drugs

## Comment
* Therapeutic category: 7122
* Product: D04662<JP>

## Cross-references
* CAS: 8006-54-0
* PubChem: 17398131
* NIKKAJI: J203.722J
